Organism: Escherichia fergusonii (strain ATCC 35469 / DSM 13698 / CCUG 18766 / IAM 14443 / JCM 21226 / LMG 7866 / NBRC 102419 / NCTC 12128 / CDC 0568-73)

Sub-pathway: L-isoleucine from 2-oxobutanoate
Step 2 of 4: Ketol-acid reductoisomerase (NADP(+)), gene ilvC (EFER_3728), UniProt B7LU79, EC 1.1.1.86
  (2R)-2,3-dihydroxy-3-methylbutanoate + NADP(+) = (2S)-2-acetolactate + NADPH + H(+) [RHEA:22068]
  (2R,3R)-2,3-dihydroxy-3-methylpentanoate + NADP(+) = (S)-2-ethyl-2-hydroxy-3-oxobutanoate + NADPH + H(+) [RHEA:13493]
  Cofactors: Mg(2+)
  Evidence for the pathway: by sequence model
Step 3 of 4: Dihydroxy-acid dehydratase, gene ilvD (EFER_3731), UniProt B7LU82, EC 4.2.1.9
  (2R)-2,3-dihydroxy-3-methylbutanoate => 3-methyl-2-oxobutanoate + H2O [RHEA:24809]
  (2R,3R)-2,3-dihydroxy-3-methylpentanoate => (S)-3-methyl-2-oxopentanoate + H2O [RHEA:27694]
  Cofactors: [2Fe-2S] cluster, Mg(2+)
  Evidence for the pathway: by sequence model

Pathway: L-isoleucine biosynthesis (amino-acid biosynthesis) in Escherichia fergusonii (strain ATCC 35469 / DSM 13698 / CCUG 18766 / IAM 14443 / JCM 21226 / LMG 7866 / NBRC 102419 / NCTC 12128 / CDC 0568-73).
